Gm10768 PMID:29363576
Organism: Mus musculus
Type: Gene Ontology causal activity model
Gene products: Gm10768, Mir214

Activities:
1. activity of Gm10768 [direct assay: PMID 29363576]
   is causally upstream of or within, positive effect (+) gene expression [direct assay: PMID 29363576] (Overexpression of Gm10768 remarkably increased the mRNA expression levels of Pepck and G6pase in mouse primary hepatocytes); insulin metabolic process [mutant phenotype: PMID 29363576]
2. activity of Gm10768 [mutant phenotype: PMID 29363576]
   input: Mir214 [PMID 29363576]
   is causally upstream of or within miRNA metabolic process [mutant phenotype: PMID 29363576]
3. activity of Gm10768 [direct assay, mutant phenotype: PMID 29363576]
   is causally upstream of or within, positive effect (+) gluconeogenesis [direct assay: PMID 29363576] (Knockdown of Gm10768 suppresses hepatic gluconeogenesis; Overexpression of Gm10768 activates hepatic gluconeogenesis)
4. activity of Gm10768 [direct assay: PMID 29363576]
   is causally upstream of or within response to hormone [direct assay: PMID 29363576]
5. sequence-specific DNA binding, enabled by Mir214 [mutant phenotype: PMID 29363576]
   input: Gm10768 [PMID 29363576]
6. miRNA binding, enabled by Gm10768 [mutant phenotype: PMID 29363576]
   input: Mir214 [PMID 29363576]
Other statements:
- Gm10768
- Gm10768 (located in Nucleus) [direct assay: PMID 29363576]
- Gm10768 (located in cytosol) [direct assay: PMID 29363576]
- Mir214
- miRNA binding
- miRNA metabolic process
- molecular_function
- sequence-specific DNA binding